MNXR118613: reaction in the MetaNetX namespace

Reaction: LSM-6641 (MNXM1364190) + CO2 (MNXM13) + succinate (MNXM25) = Gibberellin A5 (MNXM1364244) + 2-oxoglutarate (MNXM1368744) + O2 (MNXM735438)
Mass and charge balanced.
Compounds:
- LSM-6641 (MNXM1364190; chebi:95296), C19H22O6, charge 0, SMILES C=C1C[C@]23C[C@@]1(O)CC[C@H]2[C@@]12C=C[C@H](O)[C@](C)(C(=O)O1)[C@H]2[C@@H]3C(=O)O
- CO2 (MNXM13; chebi:16526), CO2, charge 0, SMILES O=C=O
- succinate (MNXM25; chebi:30031), C4H4O4, charge -2, SMILES O=C([O-])CCC(=O)[O-]
- Gibberellin A5 (MNXM1364244; keggC:C11871), C19H22O5, charge 0, SMILES C=C1C[C@]23C[C@@]1(O)CC[C@H]2[C@@]12CC=C[C@](C)(C(=O)O1)[C@H]2[C@@H]3C(=O)O
- 2-oxoglutarate (MNXM1368744; chebi:16810), C5H4O5, charge -2, SMILES O=C([O-])CCC(=O)C(=O)[O-]
- O2 (MNXM735438; chebi:15379), O2, charge 0, SMILES O=O
EC numbers: 1.14.11

The same reaction in each source database:
- MetaCyc RXN-14318: gibberellin A5 + dioxygen + 2-oxoglutarate => gibberellin A3 + succinate + CO2
- ModelSEED rxn45738: O2 + 2-Oxoglutarate + Gibberellin A5 = CO2 + Succinate + Gibberellin
